Relations of Homo sapiens GPATCH3 in Comparative Toxicogenomics Database, through Pathway Commons

GPATCH3 is affected by N(alpha)-methyl-L-tryptophan [PMID 31054353]; acrylamide [PMID 32763439]; aflatoxin B1 [PMID 27153756]; aristolochic acid A [PMID 33212167]; arsenite(3-) [PMID 23974009]; atrazine [PMID 22378314]; butanal [PMID 26079696]; methyl methanesulfonate [PMID 23649840]; sodium arsenite [PMID 18505831]; urethane [PMID 28818685].